Possible Homo sapiens genes, matched automatically to the figure's text: IRS1, PTEN, PDK1, MTOR

Caption: The crosstalk between the PI3K/AKT/mTOR pathway and the MAPK pathway. This figure depicts the feedback loop in signaling pathways
Paper: The Effect and Treatment of PIK3CA Mutations in Breast Cancer: Current Understanding and Future Directions. Young-Bin Cho, et al. Medicina (Kaunas). 2025 Mar;61(3). PMC11944057, F2
Pathway figure: Crosstalk between the PI3K/AKT/mTOR pathway and the MAPK pathway
